kanosamine biosynthesis II

Organisms with evidence: Bacillus subtilis subsp. subtilis str. 168
Source: MetaCyc

Reactions in order:
1. D-glucopyranose 6-phosphate + NAD+ => 3-dehydro-D-glucose 6-phosphate + NADH + H+ (EC 1.1.1.361; RXN8J2-136)
   enzyme: glucose-6-phosphate 3-dehydrogenase [Bacillus subtilis], encoded by ntdC (BSU10530)
2. 3-dehydro-D-glucose 6-phosphate + L-glutamate <=> D-kanosamine 6-phosphate + 2-oxoglutarate (EC 2.6.1.104; RXN8J2-137)
   enzyme: 3-oxo-glucose-6-phosphate:glutamate aminotransferase [Bacillus subtilis], encoded by ntdA (BSU10550)
3. D-kanosamine 6-phosphate + H2O => kanosamine + phosphate (EC 3.1.3.92; RXN8J2-138)
   enzyme: kanosamine-6-phosphate phosphatase [Bacillus subtilis], encoded by ntdB (BSU10540)

Genes (3): ntdC, ntdA, ntdB

Identifier: PWY8J2-22
Pathway class: Kanosamine Biosynthesis
Expected taxonomic range: Bacteria
Key reactions: glucose-6-phosphate 3-dehydrogenase
